Organism: Escherichia coli K-12 MG1655
General function: plasma membrane

Gene Ontology
Function: integral component of membrane; plasma membrane

Protein: Inner membrane protein YbcI (ybcI, b0527, UniProt P45570)